PPP1R15A (protein phosphatase 1, regulatory (inhibitor) subunit 15A)
Signalling relations curated in SPIKE. Organism: Homo sapiens.

Upstream: BAG1 inhibits (-) PPP1R15A by physical interaction [Hung WJ 2003, PMID 12724406]
Upstream: MAPK14 activates (+) PPP1R15A by transcription regulation [Oh-Hashi 2001, PMID 11163539]
Interacts with: HSPA1A (IP) [PMID 16713569]; ZNF512B (Y2H) [PMID 15231748]; BCAR1 (IP) [PMID 16169070]; POU3F3 (IP) [PMID 16169070]; IDI1 [PMID 11564868]; PPP1CA (IP) [PMID 15231748, 16189514]; BAG1 (IP) [PMID 16189514]